RutR2 regulon
Pseudomonas aeruginosa PAO1, RegPrecise 3

Biological process: Pyrimidine utilization
Effector: Uracil
Regulator family: TetR
Regulator locus tag: PA0436
Regulog: RutR2 - Pseudomonadaceae
Regulator type: Transcription factor
Regulation mode: repressor
Size: 7 genes in 2 operons
Method: comparative genomics reconstruction; positions are relative to the first gene's start codon

Regulated operons:
- pydP-pydC. Site: TCCTGACCGGGGCGACAGGC at -273 (score 5.7). Genes: pydP (PA0443): Pyrimidine permease in reductive pathway; pydC (PA0444): Beta-ureidopropionase (EC 3.5.1.6).
- pydB-pydX-pydA-codB-codA. Site: TCCTGTCAGCGCTGACAGGA at -99 (score 7). Genes: pydB (PA0441): Dihydropyrimidinase (EC 3.5.2.2); pydX (PA0440): Pyridine nucleotide-disulphide oxidoreductase associated with reductive pyrimidine catabolism; pydA (PA0439): Dihydropyrimidine dehydrogenase [NADP+] (EC 1.3.1.2); Dihydroorotate dehydrogenase (EC 1.3.3.1); codB (PA0438): Cytosine permease; codA (PA0437): Cytosine deaminase protein.
